MNXR188804: 3R 3 Hydroxyacyl CoANADP oxidoreductase

Reaction: 3-oxohexanoyl-CoA (MNXM1104699) + NADPH (MNXM738702) = (R)-Hydroxyhexanoyl-CoA (MNXM4929) + NADP(+) (MNXM5)
Not balanced or not checked.
Compounds:
- 3-oxohexanoyl-CoA (MNXM1104699; chebi:62418), C27H40N7O18P3S, charge -4, SMILES CCCC(=O)CC(=O)SCCNC(=O)CCNC(=O)[C@H](O)C(C)(C)COP(=O)([O-])OP(=O)([O-])OC[C@H]1O[C@@H](N2C=NC3=C2N=CN=C3N)[C@H](O)[C@@H]1OP(=O)([O-])[O-]
- NADPH (MNXM738702; chebi:57783), C21H26N7O17P3, charge -4, SMILES NC(=O)C1=CN([C@@H]2O[C@H](COP(=O)([O-])OP(=O)([O-])OC[C@H]3O[C@@H](N4C=NC5=C4N=CN=C5N)[C@H](OP(=O)([O-])[O-])[C@@H]3O)[C@@H](O)[C@H]2O)C=CC1
- (R)-Hydroxyhexanoyl-CoA (MNXM4929; biggM:R_3hhcoa)
- NADP(+) (MNXM5; chebi:58349), C21H25N7O17P3, charge -3, SMILES NC(=O)C1=CC=C[N+]([C@@H]2O[C@H](COP(=O)([O-])OP(=O)([O-])OC[C@H]3O[C@@H](N4C=NC5=C4N=CN=C5N)[C@H](OP(=O)([O-])[O-])[C@@H]3O)[C@@H](O)[C@H]2O)=C1
EC numbers: 1.1.1.36 (acetoacetyl-CoA reductase)

The same reaction in each source database:
- BiGG RHACOAR60 (3R 3 Hydroxyacyl CoANADP oxidoreductase): Nicotinamide adenine dinucleotide phosphate + (R)-Hydroxyhexanoyl-CoA = 3-Oxohexanoyl-CoA + H+ + Nicotinamide adenine dinucleotide phosphate - reduced
- ModelSEED rxn12770 ((3R)-3-Hydroxyacyl-CoA:NADP+ oxidoreductase; RHACOAR60): NADPH + H+ + 3-Oxohexanoyl-CoA = NADP + (R)-Hydroxyhexanoyl-CoA
